Subunit: MEMO1
Organism: Homo sapiens

Complexes listed under this subunit:
1. MEMO1 x4 [PDB; PDB:3bcz, PDB:3bd0, PDB:7l5c, PDB:7m8h, PDB:7kq8]